INO80: innate immunity interactions
Curated in InnateDB. Organism: Homo sapiens.

Complex of 3 interactors (physical association; CDKN1A dna). chromatin immunoprecipitation assay, epithelial cell, embryonic kidney cell line, PMID 26340092
INO80 interacts with CDKN1A (physical association; CDKN1A dna). chromatin immunoprecipitation assay, epithelial cell, embryonic kidney cell line, PMID 26340092